Relations between molecules in a Homo sapiens pathway from PANTHER.
The pairs below are inferred automatically from reactions and complexes. Any citations are for those, not for the pair itself.

- 1-phosphatidyl-1D-myo-inositol 3,4,5-trisphosphate affects AKT1, AKT2, AKT3 [PMID 13678960, 17373657, 17988211]; ARHGAP1, ARHGAP8, PRR5.
- diglyceride affects PRKCA, PRKCB, PRKCG, PRKCH, PRKCI, PRKCZ [PMID 13678960]; PRKCD [PMID 11399424, 11749377, 13678960, 16216232, 16678913]; PRKCE [PMID 11749377, 13678960, 16678913]; PRKCQ [PMID 13678960, 15221855, 15343367]; PRKD1, PRKD2, PRKD3.
- calcium(2+) affects NOS3, PLA2G4A, PLA2G4B, PLA2G4C, PLA2G4D.
- AKT1 changes the state of BIRC5 [PMID 36807944]; CASP9 [PMID 9812896, 16985072, 18840507, 21655183, 25063029, 25094029 and 1 more]; NOS3 [PMID 10376602, 10376603, 10671564, 10908731, 11029403, 11044445 and 113 more].
- Each of AKT2, AKT3 changes the state of BIRC5, NOS3; CASP9 [PMID 9812896].
- Each of ANGPT1, TEK changes the state of DOK1, DOK3, GRAP, GRB14, GRB7, PIK3C2A, PIK3C2B, PIK3C3, PIK3CB, PIK3CD, PIK3CG, PIK3R2, PIK3R3; DOK2 [PMID 9478921, 9764820, 11689432, 12665569]; PIK3CA, PIK3R1 [PMID 7508938, 8223433, 9600074, 9632797, 10362354, 10585289 and 6 more].
- ANGPT2 changes the state of ANGPT1.
- Each of APC, AXIN1 changes the state of CTNNB1 [PMID 11955436, 12000790].
- APC2 changes the state of CTNNB1.
- ARAF changes the state of MAP2K1 [PMID 7565670, 7565795, 7731720, 7731726, 7929275, 7935411 and 144 more]; MAP2K2 [PMID 7565670, 7565795, 7731720, 7929275, 7935411, 8051079 and 39 more].
- BRAF changes the state of MAP2K1 [PMID 1330321, 7565670, 7565795, 7706312, 7731720, 7731726 and 191 more]; MAP2K2 [PMID 7565670, 7565795, 7706312, 7731720, 7760801, 7760835 and 136 more].
- Each of CRK, CRKL changes the state of FRS2, FRS3.
- CTNNB1 changes the state of TCF7, TCF7L2.
- Each of DLK1, DLL1, DLL3, DLL4, JAG1, JAG2, NOTCH1, NOTCH2, NOTCH4 changes the state of RBPJ, RBPJL.
- DOK1 changes the state of ARAF, BRAF, NCK1, NCK2, RASA1; RAF1 [PMID 10531446].
- Each of DOK2, DOK3 changes the state of ARAF, BRAF, NCK1, NCK2, RAF1, RASA1.
- Each of EFNB1, EFNB2 changes the state of HRAS [PMID 1379346, 1645724, 7637786, 7684828, 7828890, 7925272 and 30 more]; JAK1, PIK3C2A, PIK3C2B, PIK3C3, PIK3CB, PIK3CD, PIK3CG, PIK3R2, PIK3R3; NRAS [PMID 1645724, 7925272, 8175702, 10085141, 10567412, 11585923 and 1 more]; PIK3CA, PIK3R1 [PMID 7629060, 8034624, 9403696, 10428027, 12393431, 14500293 and 2 more].
- Each of EPHA3, EPHB3 changes the state of HRAS, JAK1, NRAS, PIK3C2A, PIK3C2B, PIK3C3, PIK3CA, PIK3CB, PIK3CD, PIK3CG, PIK3R1, PIK3R2, PIK3R3.
- EPHB1 changes the state of HRAS [PMID 1379346, 7637786, 7684828, 7828890, 9228027, 9582122 and 23 more]; JAK1, NRAS, PIK3C2A, PIK3C2B, PIK3C3, PIK3CB, PIK3CD, PIK3CG, PIK3R2, PIK3R3; PIK3CA, PIK3R1 [PMID 7629060, 8034624, 9403696, 10428027, 12393431, 14500293 and 2 more].
- EPHB2 changes the state of HRAS, NRAS [PMID 1645724, 7925272, 8175702, 10085141, 10567412, 11585923 and 1 more]; JAK1, PIK3C2A, PIK3C2B, PIK3C3, PIK3CB, PIK3CD, PIK3CG, PIK3R2, PIK3R3; PIK3CA, PIK3R1 [PMID 7629060, 8034624, 9403696, 10428027, 12393431, 14500293 and 2 more].
- F2R changes the state of MAP3K1, RBPJ, RBPJL, RHOA, RHOB, RHOC.
- Each of F3, F7 changes the state of F2R.
- FGF1 changes the state of CRK, CRKL, SRC; PLCG1 [PMID 1374684, 1381348, 2466336, 2833705, 7517665, 7543144 and 141 more]; PLCG2 [PMID 1374684, 1381348, 2466336, 2833705, 7517665, 7543144 and 135 more]; SHC1 [PMID 1374684, 1381348, 2466336, 2833705, 7543144, 7559490 and 130 more].
- FGFR1 changes the state of CRK, CRKL, SRC; PLCG1 [PMID 1374684, 1381348, 1656221, 2466336, 2833705, 7517665 and 234 more]; PLCG2 [PMID 1374684, 1381348, 2466336, 2833705, 7517665, 7543144 and 135 more]; SHC1 [PMID 1374684, 1381348, 2466336, 2833705, 7543144, 7559490 and 130 more].
- FZD1 changes the state of DVL1 [PMID 15747065]; DVL2 [PMID 19379695, 23535009]; DVL3.
- Each of FZD2, FZD3 changes the state of DVL1, DVL3; DVL2 [PMID 19379695, 23535009].
- Each of FZD5, WNT5A changes the state of DVL1, DVL3 [PMID 11779461, 12839624, 15121866, 15509575, 18606138, 18615587 and 1 more]; DVL2 [PMID 11779461, 12839624, 15121866, 15509575, 18606138, 18615587 and 3 more].
- GRB7 changes the state of PTK2.
- GSK3B changes the state of CTNNB1 [PMID 8666229, 9065402, 9233789, 9312064, 9482734, 9990852 and 126 more].
- HRAS changes the state of ARAF [PMID 7758431, 11399424, 12461567, 15220003, 15221855, 15541651 and 5 more]; BRAF [PMID 1386920, 7758431, 8073291, 8601312, 9560161, 11278445 and 39 more]; RAF1 [PMID 1386920, 1639773, 1708096, 1990291, 1996324, 7758431 and 49 more].
- JAK1 changes the state of STAT1 [PMID 1281555, 7510216, 7512451, 7514165, 7521688, 7537214 and 183 more]; STAT3 [PMID 7510216, 7512451, 7521688, 7528668, 7537214, 7544001 and 67 more].
- KDR changes the state of MAPK14 [PMID 9393975, 10744763, 13678960, 14724572, 15686620]; PIK3C2A, PIK3C2B, PIK3C3, PIK3CA, PIK3CB, PIK3CD, PIK3CG, PIK3R1, PIK3R2, PIK3R3, SH2D2A, SHC2; PLCG1 [PMID 1374684, 1381348, 1656221, 2466336, 2833705, 7517665 and 152 more]; PLCG2 [PMID 1374684, 1381348, 2466336, 2833705, 7517665, 7543144 and 135 more]; PTK2 [PMID 7529876, 9182576, 10640419, 11054866, 11696015, 12391143 and 6 more]; SRC [PMID 7513258, 10397732, 10675331, 11136732, 11257116, 11532961 and 14 more].
- MAP2K1 changes the state of MAP3K1; MAPK1 [PMID 1330321, 1381507, 3287375, 7559390, 7651428, 7898932 and 983 more]; MAPK3 [PMID 1330321, 1381507, 1835084, 3287375, 7535768, 7559390 and 1109 more].
- MAP2K2 changes the state of MAP3K1; MAPK1 [PMID 1330321, 1381507, 3287375, 7559390, 7651428, 7898932 and 154 more]; MAPK3 [PMID 1330321, 1381507, 1835084, 3287375, 7535768, 7559390 and 1099 more].
- MAP2K4 changes the state of MAPK8 [PMID 7600581, 7600582, 7652575, 7839144, 7992057, 8137421 and 302 more].
- MAP3K1 changes the state of MAP2K4 [PMID 7600582, 7855889, 7992057, 7997270, 8631303, 8910292 and 21 more].
- MAPK1 changes the state of ETS1 [PMID 8552081, 8761310, 9864370, 10358095, 11739801, 11782450 and 13 more]; HIF1A [PMID 16954218, 18687685, 21712546, 22617229, 24719451, 25159151 and 4 more]; PLA2G4A [PMID 7766652, 8381049, 8636128, 9468497, 11737068, 12370087 and 14 more]; PLA2G4B, PLA2G4C, PLA2G4D.
- MAPK14 changes the state of MAPKAPK2 [PMID 8622688, 8626550, 8774846, 8846784, 9169478, 9393975 and 43 more]; MAPKAPK3 [PMID 8622688, 8626550, 8774846, 8846784, 9393975, 11369257 and 5 more].
- MAPK3 changes the state of ETS1 [PMID 8552081, 10358095, 11782450, 11948414, 15082862, 15572696 and 1 more]; HIF1A, PLA2G4A, PLA2G4B, PLA2G4C, PLA2G4D.
- MAPK8 changes the state of JUN [PMID 1496019, 1922387, 7600582, 7652575, 7737130, 7744008 and 198 more].
- MAPKAPK2 changes the state of CRYAA, CRYAB; HSPB1 [PMID 1332886, 1730670, 7750577, 8626550, 9628874, 10383393 and 136 more].
- MAPKAPK3 changes the state of CRYAA, CRYAB; HSPB1 [PMID 1332886, 1730670, 7750577, 8626550, 9628874, 10383393 and 121 more].
- NCK1 changes the state of PAK1, PAK3; PAK2 [PMID 10075701, 11278486, 12215529, 16966330].
- NCK2 changes the state of PAK1, PAK3 [PMID 12676796, 15800193]; PAK2 [PMID 10075701, 11278486, 12215529, 12676796, 15800193, 16966330].
- NRAS changes the state of ARAF [PMID 7758431, 11399424, 12461567, 15220003, 15221855, 15541651 and 5 more]; BRAF [PMID 1386920, 7758431, 8073291, 8601312, 9560161, 11278445 and 39 more]; RAF1 [PMID 1386920, 1639773, 1708096, 1990291, 1996324, 7758431 and 45 more].
- PDGFA changes the state of JAK1, PIK3C2A, PIK3C2B, PIK3C3, PIK3CA, PIK3CB, PIK3CD, PIK3CG, PIK3R1, PIK3R2, PIK3R3, RASA1; PLCG1 [PMID 1374684, 1381348, 1656221, 2466336, 2472219, 2833705 and 145 more]; PLCG2 [PMID 1374684, 1381348, 2466336, 2833705, 7517665, 7543144 and 135 more]; SHC1 [PMID 1374684, 1381348, 2466336, 2833705, 7543144, 7624799 and 126 more].
- PDGFB changes the state of JAK1, PIK3C2A, PIK3C2B, PIK3C3, PIK3CD, PIK3R2, PIK3R3, RASA1; PIK3CA [PMID 1652056, 7637810, 7982920, 8052307, 8086421, 8090789 and 32 more]; PIK3CB, PIK3CG [PMID 7637810, 8086421, 8090789, 8382774, 9637919, 9722546 and 5 more]; PIK3R1 [PMID 7637810, 8086421, 8090789, 8382774, 9637919, 9722546 and 6 more]; PLCG1 [PMID 1374684, 1381348, 1656221, 2466336, 2472219, 2833705 and 145 more]; PLCG2 [PMID 1374684, 1381348, 2466336, 2833705, 7517665, 7543144 and 135 more]; SHC1 [PMID 1374684, 1381348, 2466336, 2833705, 7543144, 7624799 and 126 more].
- Each of PDGFC, PDGFD changes the state of JAK1, PIK3C2A, PIK3C2B, PIK3C3, PIK3CA, PIK3CB, PIK3CD, PIK3CG, PIK3R1, PIK3R2, PIK3R3, PLCG1, PLCG2, RASA1, SHC1.
- PDGFRA changes the state of JAK1 [PMID 9788278]; PIK3C2A, PIK3C2B, PIK3C3, PIK3CB, PIK3CD, PIK3CG, PIK3R2, PIK3R3, RASA1; PIK3CA, PIK3R1 [PMID 1375946, 1381348, 1718989, 7499247, 7513258, 8383963 and 27 more]; PLCG1 [PMID 1374684, 1381348, 1656221, 2466336, 2472219, 2833705 and 147 more]; PLCG2 [PMID 1374684, 1381348, 2466336, 2833705, 7517665, 7543144 and 135 more]; SHC1 [PMID 1374684, 1381348, 2466336, 2833705, 7543144, 7624799 and 128 more].
- PDGFRB changes the state of JAK1, PIK3C2A, PIK3C2B, PIK3C3, PIK3CD, PIK3R2, PIK3R3, RASA1; PIK3CA [PMID 1652056, 7637810, 7982920, 8052307, 8086421, 8090789 and 32 more]; PIK3CB, PIK3CG [PMID 7637810, 8086421, 8090789, 8382774, 9637919, 9722546 and 5 more]; PIK3R1 [PMID 7637810, 8086421, 8090789, 8382774, 9637919, 9722546 and 6 more]; PLCG1 [PMID 1374684, 1381348, 1656221, 2466336, 2472219, 2833705 and 236 more]; PLCG2 [PMID 1374684, 1381348, 2466336, 2833705, 7517665, 7543144 and 135 more]; SHC1 [PMID 1374684, 1381348, 2466336, 2833705, 7543144, 7624799 and 126 more].
- Each of PIK3C2A, PIK3C2B changes the state of AKT1, AKT2, AKT3, ARHGAP1, ARHGAP8, PRR5, PTK2.
- Each of PIK3C3, PIK3R2, PIK3R3 changes the state of AKT1, AKT3 [PMID 1374684, 1381348, 2466336, 2833705, 7543144, 7624799 and 115 more]; AKT2 [PMID 1374684, 1381348, 2466336, 2833705, 7543144, 7624799 and 120 more]; ARHGAP1, ARHGAP8, PRR5, PTK2.
- PIK3CA changes the state of AKT1 [PMID 1374684, 1381348, 1652056, 2466336, 2833705, 7543144 and 701 more]; AKT2 [PMID 1374684, 1381348, 1652056, 2466336, 2833705, 7543144 and 152 more]; AKT3 [PMID 1374684, 1381348, 1652056, 2466336, 2833705, 7543144 and 145 more]; ARHGAP1, ARHGAP8, PRR5; PTK2 [PMID 7510708, 7527052, 8634433, 9388267, 9706149, 9755104 and 10 more].
- Each of PIK3CB, PIK3CG changes the state of AKT1 [PMID 1374684, 1381348, 1652056, 2466336, 2833705, 7543144 and 185 more]; AKT2 [PMID 1374684, 1381348, 1652056, 2466336, 2833705, 7543144 and 149 more]; AKT3 [PMID 1374684, 1381348, 1652056, 2466336, 2833705, 7543144 and 144 more]; ARHGAP1, ARHGAP8, PRR5, PTK2.
- PIK3CD changes the state of AKT1, AKT3 [PMID 1372019, 1374684, 1381348, 2466336, 2833705, 7543144 and 120 more]; AKT2 [PMID 1372019, 1374684, 1381348, 2466336, 2833705, 7543144 and 125 more]; ARHGAP1, ARHGAP8, PRR5, PTK2.
- PIK3R1 changes the state of AKT1 [PMID 1372019, 1374684, 1381348, 1652056, 2466336, 2833705 and 1447 more]; AKT2 [PMID 1372019, 1374684, 1381348, 1652056, 2466336, 2833705 and 157 more]; AKT3 [PMID 1372019, 1374684, 1381348, 1652056, 2466336, 2833705 and 150 more]; ARHGAP1, ARHGAP8, PRR5; PTK2 [PMID 7510708, 7527052, 8634433, 10196194, 10807867, 16124896 and 7 more].
- PLCG1 changes the state of PRKCA [PMID 1319997, 1333955, 1644792, 1708307, 2550068, 2558572 and 62 more]; PRKCB [PMID 1319997, 1333955, 1644792, 1708307, 2550068, 2558572 and 54 more]; PRKCD [PMID 1319997, 1333955, 1644792, 1708307, 2550068, 2558572 and 63 more]; PRKCE [PMID 1319997, 1333955, 1644792, 1708307, 2550068, 2558572 and 54 more]; PRKCG [PMID 1319997, 1333955, 1644792, 1708307, 2550068, 2558572 and 45 more]; PRKCH [PMID 1319997, 1333955, 1644792, 1708307, 2550068, 2558572 and 42 more]; PRKCI, PRKD1, PRKD2, PRKD3; PRKCQ [PMID 1319997, 1333955, 1644792, 1708307, 2550068, 2558572 and 56 more]; PRKCZ [PMID 7612269, 8034732, 11048639, 11118617, 11395409, 16861033].
- PLCG2 changes the state of PRKCA [PMID 1319997, 1333955, 1334462, 1374290, 1376928, 1599430 and 71 more]; PRKCB [PMID 1319997, 1333955, 1334462, 1374290, 1376928, 1599430 and 63 more]; PRKCD [PMID 1319997, 1333955, 1334462, 1374290, 1376928, 1599430 and 72 more]; PRKCE [PMID 1319997, 1333955, 1334462, 1374290, 1376928, 1599430 and 63 more]; PRKCG [PMID 1319997, 1333955, 1374290, 1376928, 1599430, 1644792 and 51 more]; PRKCH [PMID 1319997, 1333955, 1374290, 1376928, 1599430, 1644792 and 48 more]; PRKCI, PRKD1, PRKD2, PRKD3; PRKCQ [PMID 1319997, 1333955, 1334462, 1374290, 1376928, 1599430 and 65 more]; PRKCZ [PMID 1334462, 2196173, 7612269, 8034732, 11048639, 11118617 and 3 more].
- PRKCA changes the state of ARAF [PMID 8321321, 10341237, 10707049]; BRAF [PMID 1386920, 8321321, 9560161, 10341237, 10707049, 11278445 and 3 more]; PLA2G4A, SPHK2; PLD1 [PMID 7812007, 8692878, 9989263, 10441128, 10747870, 12429840]; PLD2 [PMID 12446727, 15979581, 16873675]; RAF1 [PMID 1386920, 7935389, 8321321, 8349614, 8637718, 10341237 and 29 more]; SPHK1 [PMID 12391145, 14532121].
- PRKCB changes the state of ARAF [PMID 8321321, 10341237, 10707049]; BRAF [PMID 1386920, 8321321, 9560161, 10341237, 10707049, 11278445 and 3 more]; PLA2G4A, SPHK2; PLD1 [PMID 7812007, 8692878, 10747870]; PLD2 [PMID 12446727, 16873675]; RAF1 [PMID 1386920, 8321321, 10341237, 10707049, 11032808, 11237210 and 4 more]; SPHK1 [PMID 12391145, 14532121].
- PRKCD changes the state of ARAF, BRAF [PMID 8321321, 10341237, 10707049, 16216232]; PLA2G4A, PLD1, SPHK2; PLD2 [PMID 20733000]; RAF1 [PMID 7925272, 7997267, 8321321, 9032297, 9148935, 9447970 and 10 more]; SPHK1 [PMID 12391145, 14532121].
- Each of PRKCE, PRKCH, PRKCI changes the state of ARAF, BRAF [PMID 8321321, 10341237, 10707049]; PLA2G4A, PLD1, PLD2, SPHK1, SPHK2; RAF1 [PMID 8321321, 10341237, 10707049, 11237210, 12843393, 13678960 and 1 more].
- PRKCG changes the state of ARAF, BRAF [PMID 8321321, 10341237, 10707049]; PLA2G4A, SPHK1, SPHK2; PLD1 [PMID 7812007, 8692878, 10747870]; PLD2 [PMID 12446727, 16873675]; RAF1 [PMID 8321321, 10341237, 10707049, 11237210, 12843393, 13678960 and 1 more].
- PRKCQ changes the state of ARAF, BRAF [PMID 8321321, 10341237, 10707049]; PLA2G4A, PLD1, PLD2, SPHK2; RAF1 [PMID 8321321, 10341237, 10707049, 11237210, 12843393, 13678960 and 1 more]; SPHK1 [PMID 1883394, 8125934, 9846481, 10463951, 10677043, 11287959 and 11 more].
- PRKCZ changes the state of ARAF, BRAF [PMID 8321321, 10341237, 10707049]; PLA2G4A [PMID 32559461]; PLD1, PLD2, SPHK2; RAF1 [PMID 8321321, 10341237, 10707049, 10891480, 11237210, 12551925 and 3 more]; SPHK1 [PMID 12391145, 14532121].
- PRKD1 changes the state of ARAF, BRAF, PLA2G4A, PLD1, PLD2, RAF1, SPHK1; SPHK2 [PMID 17635916].
- Each of PRKD2, PRKD3 changes the state of ARAF, BRAF, PLA2G4A, PLD1, PLD2, RAF1, SPHK1, SPHK2.
- PTK2 changes the state of LPXN, TGFB1I1; PXN [PMID 7493940, 7510708, 7527052, 7561682, 7615549, 7963537 and 100 more].
- PTPRB changes the state of ANGPT1, TEK.
- RAF1 changes the state of MAP2K1 [PMID 1330321, 7565670, 7565795, 7706312, 7731720, 7731726 and 200 more]; MAP2K2 [PMID 7565670, 7565795, 7706312, 7731720, 7760801, 7760835 and 78 more].
- RASA1 changes the state of HRAS [PMID 1460037, 1532814, 1549362, 1604323, 1645724, 2116237 and 62 more]; NRAS [PMID 1460037, 1532814, 1604323, 1645724, 1904555, 2122974 and 16 more].
- RHOA changes the state of AKT1 [PMID 11748077, 15884057]; AKT2, AKT3.
- RHOB changes the state of AKT1 [PMID 23153558]; AKT2, AKT3.
- RHOC changes the state of AKT1, AKT2, AKT3.
- SPHK1 changes the state of HRAS, NRAS [PMID 10802064, 12391145, 12728273, 12776187].
- SPHK2 changes the state of HRAS, NRAS.
- VEGFA changes the state of MAPK14 [PMID 9393975, 10744763, 14724572, 15686620]; PIK3C2A, PIK3C2B, PIK3CA, PIK3CB, PIK3CD, PIK3CG, PIK3R1, PIK3R2, PIK3R3, SH2D2A, SHC2; PIK3C3 [PMID 20525898, 31162603]; PLCG1 [PMID 1374684, 1381348, 1656221, 2466336, 2833705, 7517665 and 152 more]; PLCG2 [PMID 1374684, 1381348, 2466336, 2833705, 7517665, 7543144 and 135 more]; PTK2 [PMID 7529876, 9182576, 10640419, 11054866, 11181820, 11329530 and 73 more]; SRC [PMID 7513258, 10397732, 10675331, 11136732, 11257116, 11532961 and 16 more].
- WNT1 changes the state of DVL1 [PMID 15747065]; DVL2, DVL3.
- Each of WNT10A, WNT10B, WNT2, WNT2B, WNT5B, WNT7A, WNT7B changes the state of DVL1, DVL2, DVL3.
- Each of ITPR1, ITPR2, ITPR3 catalyses a step that precedes the step catalysed by AKT1, AKT2, AKT3, MAPK1, MAPK3.
- 1-phosphatidyl-1D-myo-inositol 4,5-bisphosphate is consumed under control of PIK3C2A, PIK3C2B, PIK3C3; PIK3CA [PMID 2174051, 7624799, 7713498, 8246984, 9113989, 10508235 and 13 more]; PIK3CB [PMID 2174051, 7624799, 7713498, 8246984, 9113989, 10508235 and 14 more]; PIK3CD [PMID 2174051, 7624799, 7713498, 8246984, 9113989, 10508235 and 12 more]; PIK3CG [PMID 2174051, 7624799, 7713498, 8246984, 9113989, 12507995 and 2 more]; PIK3R1 [PMID 2174051, 7624799, 7713498, 8246984, 9113989, 12507995 and 3 more]; PIK3R2 [PMID 2174051, 7624799, 7713498, 8246984, 9113989, 12507995 and 1 more]; PIK3R3 [PMID 2174051, 7624799, 7713498, 8246984, 9113989, 11752399 and 3 more]; PLCG1 [PMID 1644792, 2167438, 7486687, 7607669, 7612006, 7633416 and 27 more]; PLCG2 [PMID 1644792, 2167438, 7607669, 7612006, 7633416, 7789993 and 26 more].
- 1-phosphatidyl-1D-myo-inositol 4,5-bisphosphate is used to produce 1D-myo-inositol 1,4,5-trisphosphate [PMID 7486687, 10579907, 11399424, 11672421, 11752597, 13678960 and 5 more]; 1-phosphatidyl-1D-myo-inositol 3,4,5-trisphosphate [PMID 10508235, 11406365, 12461567, 13678960, 15653324, 15734146 and 11 more]; diglyceride [PMID 1644792, 2167438, 7486687, 7607669, 7612006, 7633416 and 28 more].
- Each of PIK3C2A, PIK3C3 controls production of 1-phosphatidyl-1D-myo-inositol 3,4,5-trisphosphate.
- PIK3C2B controls production of 1-phosphatidyl-1D-myo-inositol 3,4,5-trisphosphate [PMID 10551845].
- PIK3CA controls production of 1-phosphatidyl-1D-myo-inositol 3,4,5-trisphosphate [PMID 10508235, 10551845, 11406365, 12461567, 13678960, 15653324 and 7 more].
- PIK3CB controls production of 1-phosphatidyl-1D-myo-inositol 3,4,5-trisphosphate [PMID 8246984, 10508235, 10551845, 11406365, 11752399, 11916960 and 9 more].
- PIK3CD controls production of 1-phosphatidyl-1D-myo-inositol 3,4,5-trisphosphate [PMID 9113989, 10508235, 11406365, 12461567, 13678960, 15653324 and 6 more].
- PIK3CG controls production of 1-phosphatidyl-1D-myo-inositol 3,4,5-trisphosphate [PMID 7624799, 12507995, 16476736].
- PIK3R1 controls production of 1-phosphatidyl-1D-myo-inositol 3,4,5-trisphosphate [PMID 10551845, 13678960, 19036708].
- PIK3R2 controls production of 1-phosphatidyl-1D-myo-inositol 3,4,5-trisphosphate [PMID 9113989].
- PIK3R3 controls production of 1-phosphatidyl-1D-myo-inositol 3,4,5-trisphosphate [PMID 8246984, 11752399, 11916960].
- PLCG1 controls production of 1D-myo-inositol 1,4,5-trisphosphate [PMID 1319997, 1708307, 2558572, 3144974, 7486687, 8050374 and 34 more]; diglyceride [PMID 1644792, 2167438, 7486687, 7607669, 7612006, 7612269 and 31 more].
- PLCG2 controls production of 1D-myo-inositol 1,4,5-trisphosphate [PMID 1319997, 1708307, 2558572, 3144974, 8125934, 8316840 and 28 more]; diglyceride [PMID 1334462, 1644792, 2167438, 2196173, 7607669, 7612006 and 31 more].
- Each of ITPR1, ITPR2, ITPR3 controls transport of the chemical calcium(2+) [PMID 1693919, 11413485, 12471263, 15545263, 16920709, 17429043 and 5 more].
- Found in complexes with one another: DLK1, F2R, NOTCH1.
- Found in complexes with one another: DLL1, F2R, NOTCH2 [PMID 9244302].
- Found in complexes with one another: DLL3, F2R, NOTCH4.
- Found in complexes with one another: DLL4, F2R, NOTCH1.
- Found in complexes with one another: F2R, JAG1, NOTCH1.
- Found in complexes with one another: F2R, JAG2, NOTCH1.
- Found in complexes with one another: FZD1, WNT1 [PMID 14734786].
- Found in complexes with one another: FZD1, WNT10A [PMID 14734786].
- Found in complexes with one another: FZD1, WNT10B [PMID 14734786].
- Found in complexes with one another: FZD1, WNT2 [PMID 14734786].
- Found in complexes with one another: FZD1, WNT2B [PMID 14734786].
- Found in complexes with one another: FZD1, WNT5A [PMID 14734786].
- Found in complexes with one another: FZD1, WNT5B [PMID 14734786].
- Found in complexes with one another: FZD1, WNT7A [PMID 14734786].
- Found in complexes with one another: FZD1, WNT7B [PMID 14734786].
- Found in complexes with one another: FZD2, WNT1 [PMID 14734786].
- Found in complexes with one another: FZD2, WNT10A [PMID 14734786].
- Found in complexes with one another: FZD2, WNT10B [PMID 14734786].
- Found in complexes with one another: FZD2, WNT2 [PMID 14734786].
- Found in complexes with one another: FZD2, WNT2B [PMID 14734786].
- Found in complexes with one another: FZD2, WNT5A [PMID 14734786].
- Found in complexes with one another: FZD2, WNT5B [PMID 14734786].
- Found in complexes with one another: FZD2, WNT7A [PMID 14734786].
- Found in complexes with one another: FZD2, WNT7B [PMID 14734786].
- Found in complexes with one another: FZD3, WNT1 [PMID 14734786].
- Found in complexes with one another: FZD3, WNT10A [PMID 14734786].
- Found in complexes with one another: FZD3, WNT10B [PMID 14734786].
- Found in complexes with one another: FZD3, WNT2 [PMID 14734786].
- Found in complexes with one another: FZD3, WNT2B [PMID 14734786].
- Found in complexes with one another: FZD3, WNT5A [PMID 14734786].
- Found in complexes with one another: FZD3, WNT5B [PMID 14734786].
- Found in complexes with one another: FZD3, WNT7A [PMID 14734786].
- Found in complexes with one another: FZD3, WNT7B [PMID 14734786].
- Found in complexes with one another: FZD5, WNT1 [PMID 14734786].
- Found in complexes with one another: FZD5, WNT10A [PMID 14734786].
- Found in complexes with one another: FZD5, WNT10B [PMID 14734786].
- Found in complexes with one another: FZD5, WNT2 [PMID 14734786].
- Found in complexes with one another: FZD5, WNT2B [PMID 14734786].
- Found in complexes with one another: FZD5, WNT5A [PMID 14734786].
- Found in complexes with one another: FZD5, WNT5B [PMID 14734786].
- Found in complexes with one another: FZD5, WNT7A [PMID 14734786].
- Found in complexes with one another: FZD5, WNT7B [PMID 14734786].
- Found in complexes with one another: DLL1, NOTCH1.
- Found in complexes with one another: DLL3, NOTCH1.
- Found in complexes with one another: DLK1, NOTCH2.
- Found in complexes with one another: DLL3, NOTCH2.
- Found in complexes with one another: DLL4, NOTCH2.
- Found in complexes with one another: JAG1, NOTCH2.
- Found in complexes with one another: JAG2, NOTCH2.
- Found in complexes with one another: DLK1, NOTCH4.
- Found in complexes with one another: DLL1, NOTCH4.
- Found in complexes with one another: DLL4, NOTCH4.
- Found in complexes with one another: JAG1, NOTCH4.
- Found in complexes with one another: JAG2, NOTCH4.
- Found in complexes with one another: EFNB1, EPHA3.
- Found in complexes with one another: EFNB1, EPHB1.
- Found in complexes with one another: EFNB1, EPHB2.
- Found in complexes with one another: EFNB1, EPHB3.
- Found in complexes with one another: EFNB2, EPHA3.
- Found in complexes with one another: EFNB2, EPHB1.
- Found in complexes with one another: EFNB2, EPHB2.
- Found in complexes with one another: EFNB2, EPHB3.
- Found in complexes with one another: PDGFA, PDGFRA [PMID 14681455, 15207811, 18483217].
- Found in complexes with one another: PDGFB, PDGFRA [PMID 11331882, 14681455, 15207811].
- Found in complexes with one another: PDGFC, PDGFRA [PMID 14681455, 15207811].
- Found in complexes with one another: PDGFD, PDGFRA [PMID 14681455, 15207811].
- Found in complexes with one another: PDGFA, PDGFRB [PMID 14681455, 15207811].
- Found in complexes with one another: PDGFB, PDGFRB [PMID 7679113, 11331882, 14681455, 15207811, 18483217].
- Found in complexes with one another: PDGFC, PDGFRB [PMID 14681455, 15207811].
- Found in complexes with one another: PDGFD, PDGFRB [PMID 11331882, 14681455, 15207811].
- Found in complexes with one another: APC, AXIN1, GSK3B [PMID 10906131, 11157977, 11818547, 14681455, 15972957, 16188939 and 4 more].
- Found in complexes with one another: APC2, AXIN1, GSK3B [PMID 14681455, 23169527, 25200911].
- Found in complexes with one another: ANGPT1, TEK.
- Found in complexes with one another: FGF1, FGFR1 [PMID 15689573, 20422052].
- Found in complexes with one another: FOS, JUN [PMID 7816143, 8628277, 9334186, 9443941, 9510247, 9732876 and 8 more].
- Found in complexes with one another: KDR, VEGFA [PMID 13678960].

Genes (153): AKT1, AKT2, AKT3, ANGPT1, ANGPT2, APC, APC2, ARAF, ARHGAP1, ARHGAP8, AXIN1, BIRC5, BRAF, CASP9, CRK, CRKL, CRYAA, CRYAB, CTNNB1, DLK1, DLL1, DLL3, DLL4, DOK1, DOK2, DOK3, DVL1, DVL2, DVL3, EFNB1, EFNB2, EPHA3, EPHB1, EPHB2, EPHB3, ETS1, F2R, F3, F7, FGF1, FGFR1, FOS, FRS2, FRS3, FZD1, FZD2, FZD3, FZD5, GRAP, GRB14, GRB7, GSK3B, HIF1A, HRAS, HSPB1, ITPR1, ITPR2, ITPR3, JAG1, JAG2, JAK1, JUN, KDR, LPXN, MAP2K1, MAP2K2, MAP2K4, MAP3K1, MAPK1, MAPK14, MAPK3, MAPK8, MAPKAPK2, MAPKAPK3, NCK1, NCK2, NOS3, NOTCH1, NOTCH2, NOTCH4, NRAS, PAK1, PAK2, PAK3, PDGFA, PDGFB, PDGFC, PDGFD, PDGFRA, PDGFRB, PIK3C2A, PIK3C2B, PIK3C3, PIK3CA, PIK3CB, PIK3CD, PIK3CG, PIK3R1, PIK3R2, PIK3R3, PLA2G4A, PLA2G4B, PLA2G4C, PLA2G4D, PLCG1, PLCG2, PLD1, PLD2, PRKCA, PRKCB, PRKCD, PRKCE, PRKCG, PRKCH, PRKCI, PRKCQ, PRKCZ, PRKD1, PRKD2, PRKD3, PRR5, PTK2, PTPRB, PXN, RAF1, RASA1, RBPJ, RBPJL, RHOA, RHOB, RHOC, SH2D2A, SHC1, SHC2, SPHK1, SPHK2, SRC, STAT1, STAT3, TCF7, TCF7L2, TEK, TGFB1I1, VEGFA, WNT1, WNT10A, WNT10B, WNT2, WNT2B, WNT5A, WNT5B, WNT7A, WNT7B
Small molecules (5): 1-phosphatidyl-1D-myo-inositol 3,4,5-trisphosphate; 1-phosphatidyl-1D-myo-inositol 4,5-bisphosphate; 1D-myo-inositol 1,4,5-trisphosphate; calcium(2+); diglyceride

Pathway: Angiogenesis